CG15743, CG15743 gene product from transcript CG15743-RC (Drosophila melanogaster)

Lipid-related gene in the LIPID MAPS Proteome Database (LMP009154). Gene ID 32279. UniProt Q9VYF2.

Synonyms: Dmel\CG15743
Map Location: 11E9-11E9
GO function: 3'(2'),5'-bisphosphate nucleotidase activity (IEA)
GO process: phosphatidylinositol phosphorylation (IEA)
Domains: Inositol monophosphatase, conserved site; Inositol_monophosphatase